Relations of Homo sapiens pyridoxal 5'-phosphate(2-) in HumanCyc, through Pathway Commons
The pairs below are inferred automatically from reactions and complexes. Any citations are for those, not for the pair itself.

pyridoxal 5'-phosphate(2-) is used to produce pyridoxal [PMID 6380540, 14522954].